Regulon: HxlR regulon
Species: Bacillus licheniformis DSM 13
Database: RegPrecise 3
Biological process: Ribulose monophosphate pathway
Effector: Formaldehyde
Regulator family: HxlR
Regulator locus tag: BLi02806
Regulog: HxlR - Bacillales
Regulator type: Transcription factor
Regulation mode: activator
Size: 2 genes in 1 operons
Method: comparative genomics reconstruction; positions are relative to the first gene's start codon

Regulated operons:
Operon hxlA-hxlB
  Site: AAAGTGCGTACTAT at -108 (score 5.1)
  hxlA (BLi02805): 3-hexulose-6-phosphate synthase (EC 4.1.2.43)
  hxlB (BLi02804): 6-phospho-3-hexuloisomerase (EC 5.3.1.27)
